dicloran
Xenopus laevis, Comparative Toxicogenomics Database, MeSH C004354

Interactions in context:
- dicloran inhibits the reaction [[6-fluorotestosterone co-treated with Norgestrel] binds to and results in increased activity of AR.L protein] (PMID 33049310)
- dicloran binds to and results in increased activity of ESR1.L protein (PMID 33049310)
- dicloran binds to and results in increased activity of THRA.L protein (PMID 33049310)
